(Gal)2 (GalNAc)1 (Glc)1 (Neu5Ac)3
KEGG glycan G12164

[Properties]
  Mass: 1581.4
  Composition: (Gal)2 (GalNAc)1 (Glc)1 (Neu5Ac)3

[Cross-references]
  CCSD
  GlyTouCan: G93468NI
  JCGGDB: JCGG-STR015868
